An enzyme

## Reaction
  D-alanine + D-serine + ATP = D-alanyl-D-serine + ADP + phosphate

## Reactions in KEGG
  D-Alanine + D-Serine + ATP <=> D-Alanyl-D-serine + ADP + Orthophosphate (R09595)

## Substrates
  D-alanine; D-serine; ATP

## Products
  D-alanyl-D-serine; ADP; phosphate

The enzyme described above: D-alanine---D-serine ligase
EC 6.3.2.35
Class: Ligases > Forming carbon-nitrogen bonds > Acid-D-amino-acid ligases (peptide synthases)
Systematic name: D-alanine:D-serine ligase (ADP-forming)
Also called: VanC; VanE; VanG

## Comment
  The product of this enzyme, D-alanyl-D-serine, can be incorporated into the peptidoglycan pentapeptide instead of the usual D-alanyl-D-alanine dipeptide, which is formed by EC 6.3.2.4, D-alanine---D-alanine ligase. The resulting peptidoglycan does not bind the glycopeptide antibiotics vancomycin and teicoplanin, conferring resistance on the bacteria.

## Orthologs
  D-alanine---D-serine ligase (vanC, vanE, K18856)

## History
  EC 6.3.2.35 created 2010

## References
  Dutka-Malen S et al. Sequence of the vanC gene of Enterococcus gallinarum BM4174 encoding a D-alanine:D-alanine ligase-related protein necessary for vancomycin resistance. Gene 112:53-8 (1992) PMID:1551598
  Park IS et al. Bacterial resistance to vancomycin: overproduction, purification, and characterization of VanC2 from Enterococcus casseliflavus as a D-Ala-D-Ser ligase. Proc Natl Acad Sci U S A 94:10040-4 (1997) PMID:9294159
  Fines M et al. VanE, a new type of acquired glycopeptide resistance in Enterococcus faecalis BM4405. Antimicrob Agents Chemother 43:2161-4 (1999) PMID:10471558
  Depardieu F et al. The vanG glycopeptide resistance operon from Enterococcus faecalis revisited. Mol Microbiol 50:931-48 (2003) PMID:14617152
  Watanabe S et al. Genetic diversity of the low-level vancomycin resistance gene vanC-2/vanC-3 and identification of a novel vanC subtype (vanC-4) in Enterococcus casseliflavus. Microb Drug Resist 15:1-9 (2009) PMID:19216682
